acivicin
Mus musculus, Comparative Toxicogenomics Database, MeSH C006303

Acivicin results in decreased activity of protein:
- Ggt1 (PMID 15629191)

Interactions in context:
- [acivicin results in decreased activity of GGT1 protein] which results in decreased susceptibility to Glutathione (PMID 19419996)
